MNXR113370: (2S)-ethylmalonyl-CoA epimerase

Reaction: (2S)-ethylmalonyl-CoA = (2R)-ethylmalonyl-CoA
Mass and charge balanced.
Compounds:
- (2S)-ethylmalonyl-CoA (MNXM1104259; chebi:60909), C26H37N7O19P3S, charge -5, SMILES CC[C@@H](C(=O)[O-])C(=O)SCCNC(=O)CCNC(=O)[C@H](O)C(C)(C)COP(=O)([O-])OP(=O)([O-])OC[C@H]1O[C@@H](N2C=NC3=C2N=CN=C3N)[C@H](O)[C@@H]1OP(=O)([O-])[O-]
- (2R)-ethylmalonyl-CoA (MNXM91032; chebi:85316), C26H37N7O19P3S, charge -5, SMILES CC[C@H](C(=O)[O-])C(=O)SCCNC(=O)CCNC(=O)[C@H](O)C(C)(C)COP(=O)([O-])OP(=O)([O-])OC[C@H]1O[C@@H](N2C=NC3=C2N=CN=C3N)[C@H](O)[C@@H]1OP(=O)([O-])[O-]
EC numbers: 5.1.99.1 (methylmalonyl-CoA epimerase)

The same reaction in each source database:
- KEGG R09979 ((2S)-ethylmalonyl-CoA epimerase): (2S)-Ethylmalonyl-CoA <=> (2R)-Ethylmalonyl-CoA
- MetaCyc RXN-16391: (2S)-ethylmalonyl-CoA => (2R)-ethylmalonyl-CoA
- Rhea 59728: (2R)-ethylmalonyl-CoA = (2S)-ethylmalonyl-CoA
- ModelSEED rxn16825 ((2S)-ethylmalonyl-CoA epimerase; R09979): Ethylmalonyl-CoA = (2R)-Ethylmalonyl-CoA
